Causal activity model. Organism: Schizosaccharomyces pombe.

1. hexokinase activity, enabled by hxk2 [direct assay: PMID 8549830]
   D-hexose (located in cytosol) + ATP(4-) (located in cytosol) => ADP(3-) (located in cytosol) + alpha-D-glucose 6-phosphate(2-) (located in cytosol) [GO_REF:0000033, PMID 8549830, PMID 9790975]
   occurs in: cytosol [GO_REF:0000033, PMID 16823372]
   part of: glycolytic process [GO_REF:0000051]

2. hexokinase activity, enabled by hxk1 [direct assay: PMID 8549830]
   D-hexose (located in cytosol) + ATP(4-) (located in cytosol) => ADP(3-) (located in cytosol) + alpha-D-glucose 6-phosphate(2-) (located in cytosol) [GO_REF:0000033, PMID 8549830, PMID 9790975]
   occurs in: cytosol [GO_REF:0000033, PMID 16823372]
   part of: glycolytic process [PMID 8549830]

3. glucose-6-phosphate isomerase activity, enabled by pgi1 [biological aspect of ancestor: GO_REF:0000033]
   alpha-D-glucose 6-phosphate(2-) (located in cytosol) => beta-D-fructofuranose 6-phosphate(2-) (located in cytosol) [GO_REF:0000033]
   occurs in: cytosol [GO_REF:0000033, PMID 16823372]
   part of: glycolytic process [GO_REF:0000024]
   small-molecule activator (+): beta-D-fructofuranose 2,6-bisphosphate(4-) (located in cytosol)

4. 6-phosphofructo-2-kinase activity, enabled by fbp26 [biological aspect of ancestor, evidence: GO_REF:0000002, GO_REF:0000033]
   beta-D-fructofuranose 6-phosphate(2-) (located in cytosol) => beta-D-fructofuranose 2,6-bisphosphate(4-) (located in cytosol) [GO_REF:0000002, GO_REF:0000033]
   occurs in: cytosol [GO_REF:0000033]
   part of: positive regulation of glycolytic process [GO_REF:0000111]

5. 6-phosphofructokinase activity, enabled by pfk1 [biological aspect of ancestor, direct assay: GO_REF:0000033, PMID 11015725]
   beta-D-fructofuranose 6-phosphate(2-) (located in cytosol) + ATP(4-) (located in cytosol) => beta-D-fructofuranose 1,6-bisphosphate(4-) (located in cytosol) + ADP(3-) (located in cytosol) [GO_REF:0000033, PMID 11015725]
   occurs in: cytosol [PMID 16823372]
   part of: glycolytic process [GO_REF:0000033]

6. fructose-bisphosphate aldolase activity, enabled by fba1 [biological aspect of ancestor: GO_REF:0000033]
   beta-D-fructofuranose 1,6-bisphosphate(4-) (located in cytosol) => glycerone phosphate(2-) (located in cytosol) + D-glyceraldehyde 3-phosphate(2-) (located in cytosol) [GO_REF:0000033]
   occurs in: cytosol [GO_REF:0000033, PMID 16823372]
   part of: glycolytic process [GO_REF:0000024]

7. triose-phosphate isomerase activity, enabled by tpi1 [genetic interaction: PMID 3912263]
   glycerone phosphate(2-) (located in cytosol) => D-glyceraldehyde 3-phosphate(2-) (located in cytosol) [PMID 3912263]
   occurs in: cytosol [GO_REF:0000033, PMID 16823372]
   part of: glycolytic process [PMID 3912263]

8. glyceraldehyde-3-phosphate dehydrogenase (NAD+) (phosphorylating) activity, enabled by tdh1 [biological aspect of ancestor: GO_REF:0000033]
   D-glyceraldehyde 3-phosphate(2-) (located in cytosol) + hydrogenphosphate (located in cytosol) + NAD(1-) (located in cytosol) => NADH(2-) (located in cytosol) + 3-phosphonato-D-glyceroyl phosphate(4-) (located in cytosol) [GO_REF:0000033, PMID 3912263]
   occurs in: cytosol [GO_REF:0000033, PMID 16823372]
   part of: glycolytic process [GO_REF:0000111]

9. glyceraldehyde-3-phosphate dehydrogenase (NAD+) (phosphorylating) activity, enabled by gpd3 [biological aspect of ancestor: GO_REF:0000033]
   D-glyceraldehyde 3-phosphate(2-) (located in cytosol) + hydrogenphosphate (located in cytosol) + NAD(1-) (located in cytosol) => NADH(2-) (located in cytosol) + 3-phosphonato-D-glyceroyl phosphate(4-) (located in cytosol) [GO_REF:0000033, PMID 3912263]
   occurs in: cytosol [GO_REF:0000033, PMID 16823372]
   part of: glycolytic process [GO_REF:0000024]

10. phosphoglycerate kinase activity, enabled by pgk1 [biological aspect of ancestor, sequence orthology: GO_REF:0000024, GO_REF:0000033]
   3-phosphonato-D-glyceroyl phosphate(4-) (located in cytosol) + ADP(3-) (located in cytosol) => 3-phosphonato-D-glycerate(3-) (located in cytosol) + ATP(4-) (located in cytosol) [GO_REF:0000024, GO_REF:0000033]
   occurs in: cytosol [GO_REF:0000033, PMID 16823372]
   part of: glycolytic process [GO_REF:0000024]

11. phosphoglycerate dehydrogenase activity, enabled by ser3 [sequence similarity: GO_REF:0000024]
   3-phosphonato-D-glycerate(3-) (located in cytosol) => 3-phosphonatooxypyruvate(3-) (located in cytosol)
   occurs in: cytosol [PMID 16823372]
   part of: L-serine biosynthetic process [GO_REF:0000024]

12. phosphoglycerate mutase activity, enabled by gpm1 [mutant phenotype: PMID 8765231]
   3-phosphonato-D-glycerate(3-) (located in cytosol) => 2-phosphoglycerate(3-) (located in cytosol) [PMID 8765231]
   occurs in: cytosol [PMID 16823372]
   part of: glycolytic process [GO_REF:0000024]

13. phosphopyruvate hydratase activity, enabled by eno102 [biological aspect of ancestor, match to sequence model: GO_REF:0000033, GO_REF:0000050]
   2-phosphoglycerate(3-) (located in cytosol) => phosphoenolpyruvate (located in cytosol) [GO_REF:0000050]
   occurs in: cytosol [GO_REF:0000111]
   part of: glycolytic process [GO_REF:0000050]

14. phosphopyruvate hydratase activity, enabled by eno101 [biological aspect of ancestor, match to sequence model: GO_REF:0000033, GO_REF:0000050]
   2-phosphoglycerate(3-) (located in cytosol) => phosphoenolpyruvate (located in cytosol)
   occurs in: cytosol [PMID 16823372]
   part of: glycolytic process [GO_REF:0000050]

15. pyruvate kinase activity, enabled by pyk1 [biological aspect of ancestor, direct assay: GO_REF:0000033, PMID 9790887]
   phosphoenolpyruvate (located in cytosol) + ADP(3-) (located in cytosol) => pyruvate (located in cytosol) + ATP(4-) (located in cytosol) [GO_REF:0000033, PMID 9790887]
   occurs in: cytosol [PMID 16823372]
   part of: glycolytic process [PMID 9790887]
   provides input for step 16 (pda1 pyruvate dehydrogenase (acetyl-transferring) activity) [biological aspect of ancestor, direct assay: GO_REF:0000033, PMID 9790887]

16. pyruvate dehydrogenase (acetyl-transferring) activity, enabled by pda1 [biological aspect of ancestor: GO_REF:0000033]
   input: pyruvate (located in mitochondrial matrix) [GO_REF:0000033]
   occurs in: mitochondrial matrix [GO_REF:0000111]
   part of: pyruvate decarboxylation to acetyl-CoA [GO_REF:0000033]

17. pyruvate transmembrane transporter activity, enabled by mitochondrial pyruvate carrier complex (made of mpc1, mpc2) [sequence orthology: GO_REF:0000024]
   pyruvate (located in cytosol) => pyruvate (located in mitochondrial matrix) [GO_REF:0000024, GO_REF:0000033]
   occurs in: mitochondrial inner membrane [GO_REF:0000111]
   part of: pyruvate import into mitochondria [GO_REF:0000024]

Gene products: eno101, eno102, fba1, fbp26, gpd3, gpm1, hxk1, hxk2, mpc1, mpc2, pda1, pfk1, pgi1, pgk1, pyk1, ser3, tdh1, tpi1

Model: canonical glycolysis (GO:0061621)
To do, add other input chemicals and activities